Pathway figure: EZH2 takes the stage when BRCA1 loses
Paper: EZH2 takes the stage when BRCA1 loses. Lan Wang, et al. Cell Cycle. 2013 Dec 1;12(23):3575-3576. PMC3903702, F1
Automatic matches of the figure's words to Homo sapiens gene names (unchecked): SUZ12, EED, EZH2, BRCA1, HOTAIR, ME3
Automatic matches of the figure's words to Mus musculus gene names (unchecked): Suz12, Eed, Ezh2, Brca1, Hotair, Me3

Caption: Figure 1. Cellular and molecular effects of BRCA1 loss on PRC2 function and development of basal-like breast cancer. BRCA1 binds directly to EZH2 in a region that is known to be bound by HOTAIR lncRNA, which, in turn, blocks HOTAIR-facilitated genome-wide occupancy of PRC2 on chromatin. However, loss of BRCA1 in mammary luminal epithelial cells may enhance the interaction of PRC2 with HOTAIR, thereby promoting PRC2 targeting on chromatin, increase in H3K27me3 levels at target loci, epigenetic silencing of tumor suppressor genes (TSGs), and ultimately development of basal-like breast cancer. Targeting of this deregulated pathway by the EZH2 inhibitors (EZH2i) or HDAC inhibitors (HDACi) may represent a viable therapeutic option for basal-like breast cancer.
